# 2-Methylpropane-1,2-diol
KEGG compound C21290
Also called: Isobutene glycol

[Properties]
  Formula: C4H10O2
  Exact mass: 90.0681
  Mol weight: 90.121

[Reactions]
  2-Methylpropane-1,2-diol + NAD+ <=> 2-Hydroxy-2-methylpropanal + NADH + H+ (R11338, EC 1.1.1.400)
  tert-Butyl alcohol + NADPH + H+ + Oxygen <=> 2-Methylpropane-1,2-diol + NADP+ + H2O (R11447, EC 1.14.13.229)

[Cross-references]
  PubChem: 318172270
